Quantitative developmental biology in vitro using micropatterning
Quantitative developmental biology in vitro using micropatterning. Guillaume Blin. Development. 2021 Aug 1;148(15):dev186387. PMC8353268, F5

Convergence of WNT signalling and mechanics. (A) Diagram illustrating how both canonical WNT signalling and tension at cellular junctions regulate the intracellular level of active β-catenin. Once in the nucleus, β-catenin activates mesodermal genes (Meso). F indicates force applied at the cellular junction. (B) Mechanism of patterning in WNT-treated gastruloids. Although WNT is provided uniformly, cell responsiveness is highest at the periphery, where the cells fail to form a mature epithelium (a). WNT positively regulates its expression at the same time as promoting epithelial-to-mesenchymal transition (EMT) (downregulating E-cadherin) (b). As secreted WNT diffuses, it activates the pathway in neighbouring cells. Concomitantly, EMT in the first cell destabilises junctional β-catenin in neighbouring cells. This phenomenon propagates from cell to cell in an inward direction until a sufficiently high level of secreted WNT inhibitor (DKK) terminates the process (c). (C) Comparative diagram of the patterning in embryos and BMP4-treated human PSC colonies, whether these colonies are micropatterned on stiff plastic dishes or soft hydrogels.
